Adcy9 (MGI:MGI:108450)
GO-CAM causal activity model. Organism: Mus musculus.

Annotated activities:
- Adcy9 has adenylate cyclase activity [PMID 8662814]
- Adcy9 acts causally upstream of or within adenylate cyclase-activating G protein-coupled receptor signaling pathway [PMID 8662814]
- Adcy9 acts causally upstream of or within cAMP biosynthetic process [PMID 8662814]
Other statements:
- Adcy9 (located in membrane (part of brain)) [PMID 8662814]
- Adcy9 (located in membrane (part of heart)) [PMID 8662814]
- Adcy9 (located in membrane (part of liver)) [PMID 8662814]
- Adcy9 (located in membrane (part of lung)) [PMID 8662814]
- Adcy9 (located in membrane (part of metanephros)) [PMID 8662814]
- Adcy9 (located in membrane (part of pancreas)) [PMID 8662814]
- Adcy9 (located in membrane (part of skeletal muscle tissue)) [PMID 8662814]
- Adcy9 (located in membrane (part of spleen)) [PMID 8662814]
- Adcy9 (located in membrane (part of testis)) [PMID 8662814]